Atp5f1b (MGI:MGI:107801)
Organism: Mus musculus
Type: Gene Ontology causal activity model

Annotated activities:
- Atp5f1b acts causally upstream of or within negative regulation of cell adhesion involved in substrate-bound cell migration [mutant phenotype: PMID 17612527]
- Atp5f1b acts causally upstream of or within lipid metabolic process [mutant phenotype: PMID 17612527]
- Atp5f1b acts causally upstream of or within cellular response to interleukin-7 [direct assay: PMID 29581031]
Other statements:
- Atp5f1b (located in mitochondrial inner membrane) [high throughput direct assay: PMID 12865426]
- Atp5f1b (located in mitochondrion (part of brain)) [high throughput direct assay: PMID 14651853]
- Atp5f1b (located in mitochondrion (part of heart)) [high throughput direct assay: PMID 14651853]
- Atp5f1b (located in mitochondrion (part of liver)) [high throughput direct assay: PMID 14651853]
- Atp5f1b (located in mitochondrion (part of metanephros)) [high throughput direct assay: PMID 14651853]
- Atp5f1b (located in mitochondrion) [direct assay: PMID 19808025]